Regulated entity: EID1
Type: protein
Organism: Homo sapiens
Identifier: Q9Y6B2
Protein name: EP300-interacting inhibitor of differentiation 1

Curated causal relations that act on it:
1. NDN (Necdin) up-regulates the activity of EID1 by binding.
  Evidence (PMID 18557765; Mus musculus, C2C12 cell): The Prader-Willi syndrome protein necdin interacts with the E1A-like inhibitor of differentiation EID-1 and promotes myoblast differentiation.
2. FBXO21 (F-box only protein 21) destabilizes EID1 by binding.
  Evidence (PMID 26085330; Homo sapiens, HEK-293 cell): SCFFBXO21 ubiquitylates and thereby targets EID1 for degradation.We have now applied this approach to an uncharacterized human F-box protein, FBXO21, which serves as the substrate-recognition subunit of a SKP1-CUL1-F-box protein (SCF)-type E3, thereby identifying EID1 (EP300-interacting inhibitor of differentiation 1) as a candidate substrate.Over-expression of FBXO21 resulted in the down-regulation of EID1, whereas disruption of the FBXO21 gene with the CRISPR/Cas9 system stabilized EID1 and led to its accumulation in both the cytoplasm and nucleus. An in vitro ubiquitylation assay showed that EID1 is a direct substrate of SCF(FBXO)
3. Cullin 1-RBX1-Skp1 (complex: RBX1, SKP1, CUL1) destabilizes EID1 by polyubiquitination.
  Evidence (PMID 26085330; Homo sapiens, HEK-293 cell): SCFFBXO21 ubiquitylates and thereby targets EID1 for degradation.We have now applied this approach to an uncharacterized human F-box protein, FBXO21, which serves as the substrate-recognition subunit of a SKP1-CUL1-F-box protein (SCF)-type E3, thereby identifying EID1 (EP300-interacting inhibitor of differentiation 1) as a candidate substrate.Over-expression of FBXO21 resulted in the down-regulation of EID1, whereas disruption of the FBXO21 gene with the CRISPR/Cas9 system stabilized EID1 and led to its accumulation in both the cytoplasm and nucleus. An in vitro ubiquitylation assay showed that EID1 is a direct substrate of SCF(FBXO)
4. MDM2 (E3 ubiquitin-protein ligase Mdm2) destabilizes EID1 by polyubiquitination.
  Evidence (PMID 11073989; Homo sapiens, U2-OS cell): Degradation of EID-1 occurs via ubiquitin-dependent proteolysis and correlates with MDM2 binding. These results are consistent with a model wherein destruction of EID-1 is linked to its ability to interact with MDM2 via either p300 or pRB.